Steroid biosynthesis in Rattus norvegicus (Rat)

Class: Steroid biosynthesis

Member: Cytochrome P450 11B2, mitochondrial, gene Cyp11b2, UniProt P30099, EC 1.14.15.5, 1.14.15.4
  a steroid + 2 reduced [adrenodoxin] + O2 + 2 H(+) => an 11beta-hydroxysteroid + 2 oxidized [adrenodoxin] + H2O [RHEA:15629] PMID:1562515, PMID:1765101, PMID:2350348, PMID:2738055, PMID:8333830
  21-hydroxyprogesterone + 2 reduced [adrenodoxin] + O2 + 2 H(+) => corticosterone + 2 oxidized [adrenodoxin] + H2O [RHEA:46104] PMID:1562515, PMID:1765101, PMID:2350348, PMID:2738055, PMID:8333830
  corticosterone + 2 reduced [adrenodoxin] + O2 + 2 H(+) => 18-hydroxycorticosterone + 2 oxidized [adrenodoxin] + H2O [RHEA:11872] PMID:1765101, PMID:1562515, PMID:2350348, PMID:2738055, PMID:8333830
  18-hydroxycorticosterone + 2 reduced [adrenodoxin] + O2 + 2 H(+) => aldosterone + 2 oxidized [adrenodoxin] + 2 H2O [RHEA:50792] PMID:1765101, PMID:1562515, PMID:2350348, PMID:2738055, PMID:8333830
  11-deoxycortisol + 2 reduced [adrenodoxin] + O2 + 2 H(+) => cortisol + 2 oxidized [adrenodoxin] + H2O [RHEA:46100] PMID:1562515
  cortisol + 2 reduced [adrenodoxin] + O2 + 2 H(+) => 18-hydroxycortisol + 2 oxidized [adrenodoxin] + H2O [RHEA:76019] PMID:1562515
  21-hydroxyprogesterone + 2 reduced [adrenodoxin] + O2 + 2 H(+) => 18-hydroxy-11-deoxycorticosterone + 2 oxidized [adrenodoxin] + H2O [RHEA:76151] PMID:2738055
  18-hydroxycortisol + 2 reduced [adrenodoxin] + O2 + 2 H(+) => 18-oxocortisol + 2 oxidized [adrenodoxin] + 2 H2O [RHEA:76023]
  testosterone + 2 reduced [adrenodoxin] + O2 + 2 H(+) => 11beta,17beta-dihydroxyandrost-4-ene-3-one + 2 oxidized [adrenodoxin] + H2O [RHEA:86455]
  progesterone + 2 reduced [adrenodoxin] + O2 + 2 H(+) => 11beta-hydroxyprogesterone + 2 oxidized [adrenodoxin] + H2O [RHEA:84067]
  Cofactors: heme
  Location: Mitochondrion inner membrane; Peripheral membrane protein
  Evidence for the pathway: curator inference (PMID:1765101)
